PLPP7 (phosphatidic acid phosphatase type 2 domain containing 3)
Signalling relations curated in SPIKE. Organism: Homo sapiens.

- Interacts with: ATXN1 (Y2H) [PMID 16713569]; EHMT2 (Y2H) [PMID 16189514]; RERE (Y2H) [PMID 16713569]; ATN1 (Y2H) [PMID 16713569]